Caption: Effect of p32 knockdown (kd) on central carbon metabolism. The relative flux through the Embden-Meyerhof pathway (A, left) and the pentose phosphate pathway (A, right) and into the TCA cycle (B) was determined by [U-13C]glucose tracking and isotopomer analysis. Results are reported as the SD of triplicate integrations. (A) The 13C labeling pattern of alanine was used to determine glycolysis and PPP. Examples of labeling patterns are shown for glucose and pyruvate, where the open circles represent 12C and the filled circles represent 13C. Flux of glucose through glycolysis produces pyruvate that is either uniformly 12C or 13C labeled, while the rearrangements of the pentose phosphate pathway result in the loss of label at C-3. (B) Effect of p32 knockdown on TCA cycle entry and flux. Pyruvate can enter the TCA cycle through either pyruvate dehydrogenase (PDH) or pyruvate carboxylase (PC), which results in different patterns of glutamate labeling (gray circles represent either 12C or 13C). Determining the ratio of 13C at C-4 versus C-3 yields the ratio of PDH activity to PC activity. Knockdown of p32 results in a shift of pyruvate flux from PDH to PC (right graph). The relative level of succinate in each cell line was determined by integrating the peak volumes of succinate carbons C-3 and C-4 compared to glutamate carbons C-3 and C-4. Succinate pool size increased sevenfold following p32 knockdown (left graph). (C) Quantification of PDH enzymatic activity from control and p32 knockdown MDA-MB-435 cell lysates. The results are representative of four independent experiments and are expressed as percentages of PDH activity (±SD), with PDH activity in control cells as 100%. P was <0.001.
Paper: Mitochondrial p32 Protein Is a Critical Regulator of Tumor Metabolism via Maintenance of Oxidative Phosphorylation  . Valentina Fogal, et al. Mol Cell Biol. 2010 Mar;30(6):1303-1318. PMC2832503, FIG. 2
Pathway figure: Effect of p32 knockdown (kd) on central carbon metabolism
